octylphenol
Kryptolebias marmoratus, Comparative Toxicogenomics Database, MeSH C474055

Octylphenol results in increased expression of:
- FSHB (PMID 19456401)

Octylphenol results in increased expression of mRNA:
- GSTM.1 (PMID 18571633)
